Text mining of the figure suggests these Homo sapiens genes: COPA, C6, AMT

Caption: Predicted metabolic pathways of phylotypes NkOx7-01 and NkOx7-02. Pathways found only in one of the two draft genomes are highlighted with colours indicated below the pathway map. Incomplete pathways are indicated with dotted lines
Paper: Genome analyses of uncultured TG2/ZB3 bacteria in ‘Margulisbacteria’ specifically attached to ectosymbiotic spirochetes of protists in the termite gut. Yuniar Devi Utami, et al. ISME J. 2019 Feb;13(2):455-467. PMC6331581, Fig. 5
Pathway figure: Predicted metabolic pathways of phylotypes NkOx7-01 and NkOx7-02
